Ortholog: CCR4-NOT transcription complex subunit 9
KEGG ortholog K12606
Symbol: RCD1, CNOT9, CAF40

Pathways
- RNA degradation (map03018)

Functional classification
- KEGG Orthology (KO) > Brite Hierarchies > Protein families: genetic information processing > Messenger RNA biogenesis
- Messenger RNA biogenesis > Eukaryotic type > mRNA degradation factors > 3'-5' decay > Ccr4-NOT complex

Genes in model organisms
- Homo sapiens (human): CNOT9
- Mus musculus (house mouse): Cnot9
- Drosophila melanogaster (fruit fly): Rcd-1, Rcd-1r
- Caenorhabditis elegans (nematode): ntl-9
- Saccharomyces cerevisiae (budding yeast): CAF40
- Arabidopsis thaliana (thale cress): AT2G32550, AT3G20800, AT5G12980
- Rattus norvegicus (rat): Cnot9
- Danio rerio (zebrafish): cnot9
- Schizosaccharomyces pombe (fission yeast): rcd1
- Oryza sativa japonica (Japanese rice): 107275860, 4329079, 4336974, 4343622, 9272009

References
- Garapaty S et al. Components of the CCR4-NOT complex function as nuclear hormone receptor coactivators via association with the NRC-interacting Factor NIF-1. J Biol Chem 283:6806-16 (2008) doi:10.1074/jbc.M706986200
